IAV NS1 to RIG-I-like receptor signaling pathway
KEGG network element N00729, Homo sapiens
Type: Pathogen

## Definition
NS1 -| IRF3

## Steps
1. NS1 inhibits IRF3.

## Perturbants
K19396 (NS1)  NS1; Influenza A virus non-structural protein 1

## Genes
IRF3; interferon regulatory factor 3 (GeneID 3661)

## Network maps
Influenza A virus (IAV) (nt06170)

## Pathways
Influenza A (hsa05164)

## Diseases
Influenza (H00398)

## References
van de Sandt CE et al. Evasion of influenza A viruses from innate and adaptive immune responses. Viruses 4:1438-76 (2012) doi:10.3390/v4091438
Talon J et al. Activation of interferon regulatory factor 3 is inhibited by the influenza A virus NS1 protein. J Virol 74:7989-96 (2000) doi:10.1128/JVI.74.17.7989-7996.2000
